Candidate Homo sapiens genes, from OCR of the figure and alias matching: BHMT, CHAT, ACHE, MTHFR, HLA-DRB1, PEMT

Caption: One-carbon metabolism and methyl-donor micronutrients. This figure shows the main components of one-carbon metabolism, folate cycle, methionine cycle, transsulfuration pathway and the contribution of micronutrients such as choline, betaine, folate, methionine, VitB2, VitB6, and VitB12 in several biological processes. Biological processes are highlighted in gray. Micronutrients are highlighted in red. Enzymes are highlighted in light blue (THF = tetrahydrofolate, SAM = S-adenosylmethionine, SAH = S-adenosylhomocysteine, SAHH = SAH hydrolase, BHMT = betaine homocysteine methyltransferase, PEMT = phosphotidylethanolaminetransferase, MAT = methionine acetyltransferase, MS = methionine synthase, MTHFR = methyltetrahydrofolate reductase, ChAT = choline acetyltransferase, AchE = acetylcholine esterase. Adopted from Bekdash, 2023 and slightly modified [].
Paper: Epigenetics, Nutrition, and the Brain: Improving Mental Health through Diet. Rola A. Bekdash. Int J Mol Sci. 2024 Apr;25(7):4036. PMC11012292, F1
Pathway figure: Epigenetics, Nutrition, and the Brain: Improving Mental Health through Diet
